Organism: Homo sapiens
Source: CollecTRI2
Regulator class: other regulator or complex
Content: signed links from curated resources and from text mining of abstracts (ExTRI2); counts in brackets are statements of an increase or a decrease

Activated targets (1):
- FBN1 (fibrillin 1): SIGNOR (2 up, 0 down); PMID 17200203

Regulator: IGF1R (insulin like growth factor 1 receptor)
